Ingenuity Pathway Analysis (IPA)-identified immune related gene networks with score > 20
Coding and non-coding RNA interactions reveal immune-related pathways in peripheral blood mononuclear cells derived from patients with proliferative vitreoretinopathy. Yao Ni, et al. BMC Med Genomics. 2021;14:30. PMC7842006, F3

Ingenuity Pathway Analysis (IPA)-identified immune related gene networks with score > 20. a Cell-To-Cell Signaling and Interaction, Cellular Movement, Immune Cell Trafficking; b Gastrointestinal Disease, Inflammatory Disease, Inflammatory Response

Automatic matches of the figure's words to Homo sapiens gene names (unchecked): IFNG, LILRA4, NAMPT, BCR, CMTM8, WNK2, LDB2, STAB2
